Text mining of the figure suggests these Homo sapiens genes: SLC7A1, ALOX12, GPX4

Caption: Mechanism of SLC7A11 inhibiting ferroptosis in cancer cells. In cancer cells, glutamine is converted to glutamate by glutaminase, which subsequently promotes the mitochondrial TCA cycle, glycolysis, mitochondrial ROS, and mitochondrial lipid metabolism, ultimately driving lipid peroxidation and ferroptosis. SLC7A11 inhibits ferroptosis by promoting cystine uptake and glutamate export, reducing lipid peroxidation through both GPX4-dependent and GPX4-independent pathways. TCA, Tricarboxylic acid; SLC7A11, recombinant solute carrier family 7, member 11; SLC3A2, solute carrier family 3 member 2; ROS, reactive oxygen species; GLUT, glucose transporter; GPX4, glutathione peroxidase 4; GSH, glutathione; ALOX12, arachidonate 12-lipoxygenase; mTORC1, mammalian target of rapamycin 1
Paper: Targeting novel regulated cell death: disulfidptosis in cancer immunotherapy with immune checkpoint inhibitors. Fei Du, et al. Biomark Res. 2025;13(NA). PMC11866848, F4
Pathway figure: SLC7A11 inhibiting ferroptosis in cancer cells
